ORC4 (SGD:S000006366)
Organism: Saccharomyces cerevisiae S288C
Type: Gene Ontology causal activity model

Annotated activities:
- ORC4 has DNA replication origin binding [PMID 16824194]
- ORC4 acts in pre-replicative complex assembly involved in nuclear cell cycle DNA replication [PMID 16824194]
- ORC4 acts in silent mating-type cassette heterochromatin formation [PMID 12897051]
- ORC4 acts in DNA replication initiation [PMID 16716188]
Other statements:
- ORC4 (part of DNA replication preinitiation complex) [PMID 9554851]
- ORC4 (part of nuclear origin of replication recognition complex) [PMID 9372948]
- ORC4 (part of nuclear pre-replicative complex) [PMID 9335335]